MNXR151746: Uptake of Rtotal2 by enterocytes

Reaction: diphosphate (MNXM11) [side 1] + Rtotalcoa c (MNXM4801) [side 1] + AMP (MNXM728294) [side 1] = ATP (MNXM3) [side 1] + CoA (MNXM727276) [side 1] + R total 2 position (MNXM739609) [side 2]
Not balanced or not checked. Transport between compartments.
Compounds:
- diphosphate (MNXM11; chebi:33019), HO7P2, charge -3, SMILES [H]OP(=O)([O-])OP(=O)([O-])[O-]
- Rtotalcoa c (MNXM4801; biggM:Rtotalcoa), C22H31N7O17P3S*, charge -4, SMILES [*]C(=O)SCCNC(=O)CCNC(=O)[C@H](O)C(C)(C)COP(=O)([O-])OP(=O)([O-])OC[C@H]1O[C@@H](N2C=NC3=C2N=CN=C3N)[C@H](O)[C@@H]1OP(=O)([O-])[O-]
- AMP (MNXM728294; chebi:456215), C10H12N5O7P, charge -2, SMILES NC1=NC=NC2=C1N=CN2[C@@H]1O[C@H](COP(=O)([O-])[O-])[C@@H](O)[C@H]1O
- ATP (MNXM3; chebi:30616), C10H12N5O13P3, charge -4, SMILES NC1=NC=NC2=C1N=CN2[C@@H]1O[C@H](COP(=O)([O-])OP(=O)([O-])OP(=O)([O-])[O-])[C@@H](O)[C@H]1O
- CoA (MNXM727276; chebi:57287), C21H32N7O16P3S, charge -4, SMILES CC(C)(COP(=O)([O-])OP(=O)([O-])OC[C@H]1O[C@@H](N2C=NC3=C2N=CN=C3N)[C@H](O)[C@@H]1OP(=O)([O-])[O-])[C@@H](O)C(=O)NCCC(=O)NCCS
- R total 2 position (MNXM739609; biggM:Rtotal2), CO2*, charge -1, SMILES [*]C(=O)[O-]

The same reaction in each source database:
- BiGG RTOTAL2FATPc (Uptake of Rtotal2 by enterocytes): AMP C10H12N5O7P [cytosol] + Diphosphate [cytosol] + Rtotal2coa c [cytosol] = ATP C10H12N5O13P3 [cytosol] + Coenzyme A [cytosol] + R total 2 position [extracellular]
